Organism: Pseudomonas aeruginosa PAO1
Location: Cell inner membrane; Peripheral membrane protein
General function: Involved in electron carrier activity
Specific function: Two distinct, membrane-bound, FAD-containing enzymes are responsible for the catalysis of fumarate and succinate interconversion; the fumarate reductase is used in anaerobic growth, and the succinate dehydrogenase is used in aerobic growth

Reactions:
fumarate [in] + 2 H +[in] + 2 e -[membrane] => succinate [in]

Gene Ontology:
Function: binding; catalytic activity; electron carrier activity; iron-sulfur cluster binding; metal cluster binding; oxidoreductase activity
Process: acetyl-CoA catabolic process; acetyl-CoA metabolic process; cellular metabolic process; coenzyme metabolic process; cofactor metabolic process; metabolic process; oxidation reduction; tricarboxylic acid cycle

Protein: Succinate dehydrogenase iron-sulfur subunit (sdhB, PA1584)